Organism: Homo sapiens

Regulation collected from pathway and interaction resources:
BMPR1B (Bone morphogenetic protein receptor type-1B) acts on [this gene product] [HPRD, PhosphoPoint; PMID 15761153]
HPS1+HPS4 complex activates [this gene product] [SIGNOR; PMID 23174301]
TGFBR1 (TGF-beta receptor type-1) acts on [this gene product] [HPRD, PhosphoPoint; PMID 15761153]
Signalling regulators without a cited paper, each activates [this gene product]: TP63 [Wang]

Intercellular roles and location: intracellular, plasma membrane

Target: RAB38
Identifier: P57729
Protein name: Ras-related protein Rab-38